Pathway: isopentenyl diphosphate biosynthesis via DXP pathway
Organism: Solanum lycopersicum (Tomato) (Lycopersicon esculentum)

Class: Isoprenoid biosynthesis

Sub-pathway: isopentenyl diphosphate from 1-deoxy-D-xylulose 5-phosphate
Step 3 of 6: 4-diphosphocytidyl-2-C-methyl-D-erythritol kinase, chloroplastic/chromoplastic, gene ISPE, UniProt P93841, EC 2.7.1.148
  4-CDP-2-C-methyl-D-erythritol + ATP = 4-CDP-2-C-methyl-D-erythritol 2-phosphate + ADP + H(+) [RHEA:18437]
  Cofactors: Mg(2+)
  Location: Plastid, chloroplast. Plastid, chromoplast
